ACY1: innate immunity interactions
Curated in InnateDB. Organism: Homo sapiens.

ACY1 interacts with NUDT1 (physical association). two hybrid, PMID 25416956